IGLL5 (Homo sapiens): relations recorded in Comparative Toxicogenomics Database

IGLL5 is affected by bisphenol A [PMID 31601247, 31675489]; crocidolite asbestos [PMID 29553831]; diuron [PMID 35967413]; fulvestrant [PMID 31601247]; perfluorooctanoic acid [PMID 36326898]; tetrathiomolybdate(2-) [PMID 37290678].